Organism: Bacillus subtilis 168
Source: DBTBS 4.1
Positions: relative to the transcription start

Repressed targets (15):
Operon appDFABC
  - appD, oligopeptide ABC transporter (ATP-binding protein): Koide A, et al. (1999): DB OV
  - appF, oligopeptide ABC transporter (ATP-binding protein)
  - appA
  - appB, oligopeptide ABC transporter (permease)
  - appC, oligopeptide ABC transporter (permease)
- aprE, serine alkaline protease (Ca(2+)-dependent subtilisin E): SigA promoter, site AGTTTATTTTTCAGAATACTTTTATCATCA at -324:-295, Higerd TB, et al. (1972): serine protease activity; Ferrari E, et al. (1986): DB RG; Henner DJ, et al. (1988): DP RG DB NB PE; Henner DJ, et al. (1988): Genetics and biotechnology of Bacilli, vol.2 pp.3-9: DP RG; Kallio PT, et al. (1991): GS FT; Abe S. et al. (2009): Disruption of glnA, glutamine synthetase gene; SigA promoter, site CTTTGAAAAAATATCACGATAATATC at -292:-267, Higerd TB, et al. (1972): serine protease activity; Ferrari E, et al. (1986): DB RG; Henner DJ, et al. (1988): DP RG DB NB PE; Henner DJ, et al. (1988): Genetics and biotechnology of Bacilli, vol.2 pp.3-9: DP RG; Kallio PT, et al. (1991): GS FT; SigA promoter, site TGATATACCTAAATAGAGATA at -79:-59, Higerd TB, et al. (1972): serine protease activity; Ferrari E, et al. (1986): DB RG; Henner DJ, et al. (1988): DP RG DB NB PE; Henner DJ, et al. (1988): Genetics and biotechnology of Bacilli, vol.2 pp.3-9: DP RG; Kallio PT, et al. (1991): GS FT; SigA promoter, site TACTAAAATATTATTCCATCTA at -35:-14, Higerd TB, et al. (1972): serine protease activity; Ferrari E, et al. (1986): DB RG; Henner DJ, et al. (1988): DP RG DB NB PE; Henner DJ, et al. (1988): Genetics and biotechnology of Bacilli, vol.2 pp.3-9: DP RG; Kallio PT, et al. (1991): GS FT; Abe S. et al. (2009): Disruption of glnA, glutamine synthetase gene
- epr, extracellular serine protease: SigD promoter, site AGACAGACCCGATAATAATCAGCGGCATG at -332:-304, Kodgire P, et al. (2006): DP RG GS DB SDM
- ispA: SigA? promoter, Ruppen ME, et al. (1988): DB RG
- nprE, extracellular neutral metalloprotease: site CTTGATATTATTCAACAAAAACAAAC at -107:-82, Higerd TB, et al. (1972): neutral protease activity; Kallio PT, et al. (1991): GS FT; site GAATGCTAGTTTAATATAACAAT at -26:-4, Higerd TB, et al. (1972): neutral protease activity; Kallio PT, et al. (1991): GS FT
Operon oppABCDF
  - oppA, oligopeptide ABC transporter (binding lipoprotein): Koide A, et al. (1999): DB OV
Operon sinIR
  - sinI, antagonist of SinR: SigA promoter, site ATCTGCAAAATAATATTTCAAGCTAACTTT at -86:-57, Kallio PT, et al. (1991): FT; Shafikhani SH, et al. (2002): FT RG; SigA promoter, site TATAATAAAGGTATATTGGAAAAAAA at -12:+14, Kallio PT, et al. (1991): FT; Shafikhani SH, et al. (2002): FT RG; yclF yclF SigA? Positive 417769..417797 None AATGAGTATAAATTATATTGACACAAGTA Caldwell R, et al. (2001): AR HM; yclF yclF SigA Positive 417741..417769 None ATTATATAAGAATATGATTTTTATAATAC Caldwell R, et al. (2001): AR HM
Operon ywfBCDEFG
  - ywfB: SigA promoter, site ATCAATATTTTCAAAAAACATTGACAGTTCAATTTCCACTGGATAAAATTTACT at -53:+1, Inaoka T, et al. (2009): PE, GS
Operon phoPR
  - phoP, two-component response regulator: SigA,B,E promoter, site AAAATGTCATGAAAGTATTATCCTAATAAAAAGAGAGAAAGGCT at -237:-193, Kaushal B, et al. (2010): PE,FT; SigA,B,E promoter, site TTCGCTAAAATAAAATCATGAA at -87:-66, Kaushal B, et al. (2010): PE,FT; SigA,B,E promoter, site GATGACATAAAATAGAGAAATAGGATGTCGGGGAATTATAATACTGGAGGC at -56:-6, Kaushal B, et al. (2010): PE,FT
  - phoR, two-component sensor histidine kinase
- hag, flagellin protein: SigD promoter, site AATCCGATATTAATGATG at -17:+1, Kodgire P, et al. (2008): GS SDM; SigD promoter, site AACCACAATATTGCA at +10:+24, Kodgire P, et al. (2008): GS SDM

Regulon: Hpr regulon
One of the transition-state regulators (like Sin) used during the transition state between vegetative growth and the onset of sporulation; transition-state regulators are reviewed in Strauch, M.A. and Hoch, J.A., 1993
Factor type: Unique (MarR Family)
Consensus sequence: [A/G]ATANTAT[T/C]
